4-amino-5-(4-methylphenyl)-7-(tert-butyl)pyrazolo(3,4-d)pyrimidine
Rattus norvegicus, Comparative Toxicogenomics Database, MeSH C108123

4-amino-5-(4-methylphenyl)-7-(tert-butyl)pyrazolo(3,4-d)pyrimidine results in decreased activity of protein:
- Src (PMID 15592923)

Interactions in context:
- 4-amino-5-(4-methylphenyl)-7-(tert-butyl)pyrazolo(3,4-d)pyrimidine inhibits the reaction [AGT protein results in increased phosphorylation of and results in increased activity of EGFR protein] (PMID 15849355)
- 4-amino-5-(4-methylphenyl)-7-(tert-butyl)pyrazolo(3,4-d)pyrimidine inhibits the reaction [Brimonidine Tartrate promotes the reaction [AGT protein results in increased abundance of Superoxides]] (PMID 18250367)
- 4-amino-5-(4-methylphenyl)-7-(tert-butyl)pyrazolo(3,4-d)pyrimidine inhibits the reaction [Brimonidine Tartrate promotes the reaction [AGT protein results in increased expression of RHOA protein]] (PMID 18250367)
- 4-amino-5-(4-methylphenyl)-7-(tert-butyl)pyrazolo(3,4-d)pyrimidine inhibits the reaction [Cadmium Chloride results in increased phosphorylation of AKT1 protein] (PMID 19233221)
- 4-amino-5-(4-methylphenyl)-7-(tert-butyl)pyrazolo(3,4-d)pyrimidine inhibits the reaction [EGF protein results in increased phosphorylation of AKT1 protein] (PMID 15849355)
- 4-amino-5-(4-methylphenyl)-7-(tert-butyl)pyrazolo(3,4-d)pyrimidine promotes the reaction [Cadmium Chloride results in increased cleavage of CASP3 protein] (PMID 19233221)
- 4-amino-5-(4-methylphenyl)-7-(tert-butyl)pyrazolo(3,4-d)pyrimidine inhibits the reaction [Lipopolysaccharides results in increased phosphorylation of CAV1 protein] (PMID 26357463)
- 4-amino-5-(4-methylphenyl)-7-(tert-butyl)pyrazolo(3,4-d)pyrimidine inhibits the reaction [Calcimycin results in increased activity of MAPK1 protein] (PMID 11914123)
- 4-amino-5-(4-methylphenyl)-7-(tert-butyl)pyrazolo(3,4-d)pyrimidine inhibits the reaction [Dinoprost results in increased activity of and results in increased phosphorylation of MAPK1 protein] (PMID 11914123)
- 4-amino-5-(4-methylphenyl)-7-(tert-butyl)pyrazolo(3,4-d)pyrimidine inhibits the reaction [[Norepinephrine co-treated with Timolol] results in increased activity of and results in increased phosphorylation of MAPK1 protein] (PMID 11914123)
- 4-amino-5-(4-methylphenyl)-7-(tert-butyl)pyrazolo(3,4-d)pyrimidine inhibits the reaction [Thapsigargin results in increased phosphorylation of MAPK1 protein] (PMID 11914123)
- 4-amino-5-(4-methylphenyl)-7-(tert-butyl)pyrazolo(3,4-d)pyrimidine inhibits the reaction [Calcimycin results in increased activity of MAPK3 protein] (PMID 11914123)
- 4-amino-5-(4-methylphenyl)-7-(tert-butyl)pyrazolo(3,4-d)pyrimidine inhibits the reaction [Dinoprost results in increased activity of and results in increased phosphorylation of MAPK3 protein] (PMID 11914123)
- 4-amino-5-(4-methylphenyl)-7-(tert-butyl)pyrazolo(3,4-d)pyrimidine inhibits the reaction [[Norepinephrine co-treated with Timolol] results in increased activity of and results in increased phosphorylation of MAPK3 protein] (PMID 11914123)
- 4-amino-5-(4-methylphenyl)-7-(tert-butyl)pyrazolo(3,4-d)pyrimidine inhibits the reaction [Thapsigargin results in increased phosphorylation of MAPK3 protein] (PMID 11914123)
- 4-amino-5-(4-methylphenyl)-7-(tert-butyl)pyrazolo(3,4-d)pyrimidine inhibits the reaction [lysophosphatidic acid results in increased activity of PAK1 protein] (PMID 11855845)
- 4-amino-5-(4-methylphenyl)-7-(tert-butyl)pyrazolo(3,4-d)pyrimidine inhibits the reaction [Carbachol results in increased phosphorylation of and results in increased activity of PTK2B protein] (PMID 16877402)
- 4-amino-5-(4-methylphenyl)-7-(tert-butyl)pyrazolo(3,4-d)pyrimidine inhibits the reaction [Oxygen deficiency results in increased expression of SERPINE1 mRNA] (PMID 15913578)
- 4-amino-5-(4-methylphenyl)-7-(tert-butyl)pyrazolo(3,4-d)pyrimidine inhibits the reaction [Cadmium Chloride results in increased phosphorylation of SRC protein] (PMID 19233221)

Effects on cell and tissue processes:
- 4-amino-5-(4-methylphenyl)-7-(tert-butyl)pyrazolo(3,4-d)pyrimidine inhibits the reaction [[alpha-Amino-3-hydroxy-5-methyl-4-isoxazolepropionic Acid co-treated with aniracetam] inhibits the reaction [Glutamic Acid results in decreased cellular metabolic process]], in Cerebellum, Neurons, Cells, Cultured (PMID 15287886)
- 4-amino-5-(4-methylphenyl)-7-(tert-butyl)pyrazolo(3,4-d)pyrimidine promotes the reaction [Epinephrine results in increased positive regulation of CREB transcription factor activity], in PC12 Cells (PMID 17680988)
- 4-amino-5-(4-methylphenyl)-7-(tert-butyl)pyrazolo(3,4-d)pyrimidine inhibits the reaction [Antigens results in increased positive regulation of hydrogen peroxide biosynthetic process], in Basophils, Cell Line, Tumor (PMID 19467708)
- 4-amino-5-(4-methylphenyl)-7-(tert-butyl)pyrazolo(3,4-d)pyrimidine promotes the reaction [Antigens results in increased positive regulation of superoxide anion generation], in Basophils, Cell Line, Tumor (PMID 19467708)
